MNXR166925: beta-fructofuranosidase

Reaction: beta-D-glucose 6-phosphate (MNXM1105856) + beta-D-fructose (MNXM1364098) = sucrose 6(F)-phosphate (MNXM725918) + H2O (WATER)
Mass and charge balanced.
Compounds:
- beta-D-glucose 6-phosphate (MNXM1105856; chebi:58247), C6H11O9P, charge -2, SMILES O=P([O-])([O-])OC[C@H]1O[C@@H](O)[C@H](O)[C@@H](O)[C@@H]1O
- beta-D-fructose (MNXM1364098; chebi:28645), C6H12O6, charge 0, SMILES OC[C@H]1O[C@](O)(CO)[C@@H](O)[C@@H]1O
- sucrose 6(F)-phosphate (MNXM725918; chebi:57723), C12H21O14P, charge -2, SMILES O=P([O-])([O-])OC[C@H]1O[C@@](CO)(O[C@H]2O[C@H](CO)[C@@H](O)[C@H](O)[C@H]2O)[C@@H](O)[C@@H]1O
- H2O (WATER; mnx:WATER), H2O, charge 0, SMILES [H]O[H]
EC numbers: 3.2.1.26 (beta-fructofuranosidase)

The same reaction in each source database:
- Rhea 33791: sucrose 6(F)-phosphate + H2O = beta-D-fructose + beta-D-glucose 6-phosphate
- ModelSEED rxn17953 (beta-fructofuranosidase; 3.2.1.26-RXN.c; Beta-fructosidase; Invertase; Saccharase; beta-fructosidase): H2O + 6-Phosphosucrose = beta-D-Glucose 6-phosphate + beta-D-Fructose
- ModelSEED rxn27559 (Beta-fructosidase; 3.2.1.26-RXN.w; Invertase; Saccharase; beta-fructofuranosidase; beta-fructosidase): H2O + 6-Phosphosucrose = beta-D-Glucose 6-phosphate + beta-D-Fructose
- ModelSEED rxn37659 (Beta-fructosidase; 3.2.1.26-RXN.d; Invertase; Saccharase; beta-fructofuranosidase; beta-fructosidase): H2O + 6-Phosphosucrose = beta-D-Glucose 6-phosphate + beta-D-Fructose
- ModelSEED rxn37660 (Beta-fructosidase; 3.2.1.26-RXN.m; Invertase; Saccharase; beta-fructofuranosidase; beta-fructosidase): H2O + 6-Phosphosucrose = beta-D-Glucose 6-phosphate + beta-D-Fructose
- ModelSEED rxn37972 (beta-fructofuranosidase; 3.2.1.26-RXN.e; Beta-fructosidase; Invertase; Saccharase; beta-fructosidase): H2O + 6-Phosphosucrose = beta-D-Glucose 6-phosphate + beta-D-Fructose
